Host cell apoptosis pathways are classified into two main categories—extrinsic and intrinsic pathways
Interaction of Mycobacterium tuberculosis with Host Cell Death Pathways. Lalitha Srinivasan, et al. Cold Spring Harb Perspect Med. 2014 Aug;4(8):a022459. PMC4109581, F1

Host cell apoptosis pathways are classified into two main categories—extrinsic and intrinsic pathways. The extrinsic pathway of cell death is triggered by the interaction of death receptors (DRs) with specific death ligands and involves activation of caspase 8. Intrinsic pathways are triggered by stimuli that target mitochondria and result in release of cytochrome c, which participates in apoptosome formation, a platform for caspase 9 activation. In addition, CD8+ T cells engage the extrinsic pathway via the Fas death receptor and the intrinsic pathway via perforin/granzyme secretion. Caspase 8 and 9 activate downstream effector caspases (caspase 3, 6, and 7), which leads to the characteristic features of apoptotic cells via activation of multiple targets. Apoptosis is immunologically silent as cellular material is enclosed within apoptotic bodies. Apoptosis of Mtb-infected cells results in packaging of mycobacterial antigens within apoptotic bodies that, when phagocytosed by dendritic cells, allow for antigen presentation to CD8+ T cells via cross-presentation and the induction of a robust adaptive immune response. Additionally, uptake of dying apoptotic cells by healthy macrophages or neutrophils (efferocytosis) leads to killing of bacteria. However, Mtb-mediated apoptosis induction was also reported to help in dissemination of bacteria during early phase of infection.
